Organism: Escherichia coli K-12 MG1655
General function: regulation of single-species biofilm formation

Gene Ontology
Function: integral component of membrane; outer membrane; regulation of single-species biofilm formation

Protein: Uncharacterized protein YcfJ (ycfJ, b1110, UniProt P0AB35)